heme b biosynthesis IV (Gram-positive bacteria) (MetaCyc pathway)

5 reactions in ModelSEED biochemistry, ordered through shared intermediates.

1. 4 H+ + UroporphyrinogenIII => 4 CO2 + CoproporphyrinogenIII
  Uroporphyrinogen-III carboxy-lyase, rxn02288; EC 4.1.1.37
2. 3 O2 + CoproporphyrinogenIII <=> 3 H2O2 + Coproporphyrin III
  unnamed reaction, rxn47796; EC 1.3.3.15
3. Coproporphyrin III + Fe+2 <=> 2 H+ + Fe-coproporphyrin III
  unnamed reaction, rxn46036; EC 4.99.1.9
4. H2O2 + H+ + Fe-coproporphyrin III => 2 H2O + CO2 + harderoheme III
  unnamed reaction, rxn40878
5. H2O2 + H+ + harderoheme III => 2 H2O + CO2 + Heme
  unnamed reaction, rxn46211

Classes: Heme b Biosynthesis; Heme Biosynthesis; Porphyrin Compound Biosynthesis; Cofactor, Prosthetic Group, Electron Carrier, and Vitamin Biosynthesis